A lipid-related gene of Arabidopsis thaliana (LIPID MAPS Proteome Database).

EC Number: 1.2.1.n2
Summary: Similar to fatty acid reductases.
Catalytic Activity: Hexadecanal + CoA + NADP(+) = hexadecanoyl-CoA + NADPH.
Disruption Phenotype: Male sterility. {ECO:0000269 PubMed:8390620, ECO:0000269 PubMed:9351246}.
Function: Catalyzes the reduction of fatty acyl-CoA to fatty alcohols. Involved in the synthesis of the lipid component in sporopollenin. {ECO:0000269 PubMed:19062129, ECO:0000269 PubMed:9351246}.
Similarity: Belongs to the fatty acyl-CoA reductase family. {ECO:0000305}.
Tissue Specificity: Expressed in tapetum. {ECO:0000269 PubMed:9351246}.
KEGG pathways: Cutin, suberine and wax biosynthesis; Peroxisome
Reactome pathways: Plasmalogen biosynthesis
GO function: fatty-acyl-CoA reductase (alcohol-forming) activity (IDA); oxidoreductase activity, acting on the CH-CH group of donors, NAD or NADP as acceptor (ISS)
GO process: lipid metabolic process (IEA); pollen exine formation (IMP)
Domains: Fatty acyl-CoA reductase; Male sterility, NAD-binding; NAD(P)-binding domain

This is MS2, fatty acyl-CoA reductase 2 (Arabidopsis thaliana).